Cystathionine beta-Synthase Deficiency (SMP0000177, PW000100)

Organism: Homo sapiens
Category: Metabolite Pathway / Disease

Description:
Cystathionine Beta-Synthase Deficiency (CBS Deficiency; Homocystinuria) is an autosomal recessive disease caused by a mutation in the CBS gene which codes for cystathionine beta-synthase. A deficiency in this enzyme results in accumulation of L-cystathionine, homocysteine, and L-homocystine in plasma and urine; and L-methionine and ornithine in plasma. Symptoms include osteoporosis, myopia, fatty-liver, mental retardation, and early death. Treatment includes folic acid, vitamin B6, vitamin B12, and a methionine-restricted diet.

Steps:
1. S-Adenosylmethionine => Carbon dioxide + S-Adenosylmethioninamine; catalyst: S-adenosylmethionine decarboxylase proenzyme (AMD1); EC 4.1.1.50; in Cytosol
2. S-Adenosylmethioninamine + Putrescine => 5'-Methylthioadenosine + Spermidine; catalyst: Spermidine synthase (SRM); EC 2.5.1.16; in Cytosol
3. Phosphate + 5'-Methylthioadenosine => 5-Methylthioribose 1-phosphate + L-Methionine; catalyst: S-methyl-5'-thioadenosine phosphorylase (MTAP); EC 2.4.2.28; in Cytosol
4. L-Methionine + oxidized thioredoxin => Methionine sulfoxide + reduced thioredoxin; catalyst: Methionine-R-sulfoxide reductase B2, mitochondrial (MSRB2); EC 1.8.4.-; in Mitochondrion
5. tRNA(Met) + Adenosine triphosphate + L-Methionine => Adenosine monophosphate + Pyrophosphate + L-Methionyl-tRNA(Met); catalyst: Methionine--tRNA ligase, cytoplasmic (MARS1); EC 6.1.1.10; in Cytosol
6. L-Methionyl-tRNA(Met) + 10-Formyltetrahydrofolate => Tetrahydrofolic acid + N-formylmethionyl-tRNA(fMet); in Cytosol
7. Tetrahydrofolic acid + L-Serine => Glycine + 5,10-Methylene-THF + Water; catalyst: Serine hydroxymethyltransferase, cytosolic (SHMT1); EC 2.1.2.1; in Cytosol
8. S-Adenosylmethionine + Glycine => S-Adenosylhomocysteine + Sarcosine; catalyst: DNA (cytosine-5)-methyltransferase 1 (DNMT1); EC 2.1.1.37; in Nucleus
9. NADH + 5,10-Methylene-THF => NAD + 5-Methyltetrahydrofolic acid; catalyst: Methylenetetrahydrofolate reductase (MTHFR); EC 1.5.1.20; in Cytosol
10. L-Methionine + oxidized thioredoxin => Methionine sulfoxide + reduced thioredoxin; catalyst: Methionine-R-sulfoxide reductase B3 (MSRB3); EC 1.8.4.-; in Mitochondrion
11. Oxygen + L-Methionine + Water => 2-Oxo-4-methylthiobutanoic acid + Ammonia + Hydrogen peroxide; catalyst: L-amino-acid oxidase (IL4I1); EC 1.4.3.2; in Cytosol
12. Adenosine triphosphate + L-Methionine + Water => Phosphate + Pyrophosphate + S-Adenosylmethionine; catalyst: S-adenosylmethionine synthase (MAT2B, MAT2A); EC 2.5.1.6; in Cytosol
13. L-Homoserine + L-Serine => L-Cystathionine + Water; catalyst: Cystathionine beta-synthase (CBS); EC 4.2.1.22; in Cytosol
14. L-Cystathionine => Homocysteine; catalyst: Betaine--homocysteine S-methyltransferase 1 (BHMT); EC 2.1.1.5; in Cytosol
15. L-Serine + Homocysteine => Water + L-Cystathionine; catalyst: Cystathionine beta-synthase (CBS); EC 4.2.1.22; in Cytosol
16. L-Cystathionine + Water => L-Cysteine + 2-Ketobutyric acid; catalyst: Cystathionine gamma-lyase (CTH); EC 4.4.1.1; in Cytosol
17. 5-Methyltetrahydrofolic acid + Homocysteine => Tetrahydrofolic acid + L-Methionine; in Cytosol
18. Choline + Acceptor => Reduced acceptor + Betaine; catalyst: Choline dehydrogenase, mitochondrial (CHDH); EC 1.1.99.1; in Mitochondrion
19. Betaine + Homocysteine => Dimethylglycine + L-Methionine; catalyst: Betaine--homocysteine S-methyltransferase 1 (BHMT); EC 2.1.1.5; in Cytosol
20. S-Adenosylhomocysteine + Water => Adenosine + Homocysteine; in Cytosol

Linked pathways:
Sulfate/Sulfite Metabolism (SMP0000041) via Homocysteine; Glycine and Serine Metabolism (SMP0000004) via L-Homoserine; Cysteine Metabolism (SMP0000013) via L-Cysteine

Proteins:
S-methyl-5'-thioadenosine phosphorylase (MTAP, Q13126); S-adenosylmethionine synthase isoform type-2 (MAT2A, P31153); Methionine--tRNA ligase, cytoplasmic (MARS1, P56192); Spermidine synthase (SRM, P19623); Cystathionine gamma-lyase (CTH, P32929); Betaine--homocysteine S-methyltransferase 1 (BHMT, Q93088); S-adenosylmethionine decarboxylase proenzyme (AMD1, P17707); L-amino-acid oxidase (IL4I1, Q96RQ9); Cystathionine beta-synthase (CBS, P35520); Serine hydroxymethyltransferase, cytosolic (SHMT1, P34896); DNA (cytosine-5)-methyltransferase 1 (DNMT1, P26358); Methionine adenosyltransferase 2 subunit beta (MAT2B, Q9NZL9); Methylenetetrahydrofolate reductase (MTHFR, P42898); Choline dehydrogenase, mitochondrial (CHDH, Q8NE62); Methionine-R-sulfoxide reductase B3 (MSRB3, Q8IXL7); Methionine-R-sulfoxide reductase B2, mitochondrial (MSRB2, Q9Y3D2)

Metabolites:
10-Formyltetrahydrofolate; 2-Ketobutyric acid; 2-Oxo-4-methylthiobutanoic acid; 5'-Methylthioadenosine; 5,10-Methylene-THF; 5-Methyltetrahydrofolic acid; 5-Methylthioribose 1-phosphate; Acceptor; Adenosine; Adenosine monophosphate; Adenosine triphosphate; Ammonia; Carbon dioxide; Choline; Dimethylglycine; Glycine; Homocysteine; Hydrogen peroxide; L-Cystathionine; L-Cysteine; L-Homoserine; L-Methionine; L-Serine; Methionine sulfoxide; NAD; NADH; Oxygen; Phosphate; Putrescine; Pyrophosphate; Reduced acceptor; S-Adenosylhomocysteine; S-Adenosylmethioninamine; S-Adenosylmethionine; Sarcosine; Spermidine; Tetrahydrofolic acid; Water; oxidized thioredoxin; reduced thioredoxin; Betaine

References:
PMID 5783298, PMID 9889017, PMID 12124992, PMID 10364517, PMID 6015916, PMID 10338090, PMID 9587026, PMID 28583326, PMID 8505317, PMID 9056951, PMID 14702039, PMID 9680386, PMID 8826441, PMID 8940272, PMID 8968737